Hepatic metabolomics reveals that liver injury increases PCB 126-induced oxidative stress and metabolic dysfunction
Hepatic metabolomics reveals that liver injury increases PCB 126-induced oxidative stress and metabolic dysfunction. Pan Deng, et al. Chemosphere. ;217:140-149. PMC6626632, Figure 7

This scheme depicts pathways related to perturbations in pentose phosphate pathway, purine metabolism, fatty acid oxidation, and lipid peroxidation, with a specific emphasis on those linked to redox stress. Metabolites with increased levels are indicated in red and with upward arrows; those with decreased levels are indicated in green and with downward arrows. The metabolites/pathways that changed only in MCD+PCB 126 vs MCD groups are marked with asterisk. See also for r

Text mining of the figure suggests these Homo sapiens genes: BRAP, MFAP1, NT5C2
